ppGpp biosynthesis (PPGPPMET-PWY)

Organism: Pseudomonas aeruginosa PAO1
Source: PAMDB

Proteins
nucleoside diphosphate kinase regulator (rnk, PA5274); Nucleoside diphosphate kinase (ndk, PA3807); Bifunctional (p)ppGpp synthase/hydrolase SpoT (spoT, PA5338); GTP pyrophosphokinase (relA, PA0934)

Metabolites
Hydrogen ion; AMP; GDP; GTP; ATP; ADP; Water; phosphate; diphosphate; ppGpp; pppGpp

Reactions of these enzymes among the pathway's metabolites
1. GDP + ATP => GTP + ADP; enzyme: nucleoside diphosphate kinase regulator (rnk), Nucleoside diphosphate kinase (ndk)